Caption: Our model of HCMV nuclear translocation in infected monocytes. HCMV enters monocytes via an endocytic pathway and is initially retained in early endosomes until ∼45 mpi. If the viral binding-induced signaling between gH/gL/UL128-131 and appropriate integrins is activated, then HCMV translocates to the TGN after 45 mpi. If not, then HCMV translocates to late endosomes and is then degraded. With appropriate signaling, HCMV in the TGN then moves to recycling endosomes before nuclear translocation can occur. Deenvelopment of HCMV begins at ∼2 dpI, and this likely occurs in recycling endosomes. The free capsid then temporally translocates to the nuclear membrane, and viral DNA enters the nucleus starting at ∼3 dpi.
Paper: Viral binding-induced signaling drives a unique and extended intracellular trafficking pattern during infection of primary monocytes. Jung Heon Kim, et al. Proc Natl Acad Sci U S A. 2016 Aug 2;113(31):8819-8824. PMC4978277, F5
Pathway figure: Our model of HCMV nuclear translocation in infected monocytes
